Curated chemical-gene interactions, Comparative Toxicogenomics Database
Organism: organism not stated

Interactions in context:
- the compound binds to and results in increased activity of OPRK1 protein (PMID 27556704)

Compound: 6'-guanidinonaltrindole (MeSH C503316)
